1,2-dioleoyl-glycero-3-phosphatidyl ethanolamine
Homo sapiens, Comparative Toxicogenomics Database, MeSH C410262

Effects on cell and tissue processes:
- 1,2-dioleoyl-glycero-3-phosphatidyl ethanolamine results in increased DNA transport, in Lung, Epithelial Cells, Cell Line, Tumor (PMID 21171618)
- 1,2-dioleoyl-glycero-3-phosphatidyl ethanolamine results in increased DNA transport, in Hep G2 Cells (PMID 21171618)
